Pathway: pyridoxine 5'-phosphate biosynthesis
Organism: Rhodopseudomonas palustris (strain ATCC BAA-98 / CGA009)

Class: Cofactor biosynthesis

Sub-pathway: pyridoxine 5'-phosphate from D-erythrose 4-phosphate
Step 4 of 5: 4-hydroxythreonine-4-phosphate dehydrogenase, gene pdxA (RPA3065), UniProt Q3V7R9, EC 1.1.1.262
  4-(phosphooxy)-L-threonine + NAD(+) = 3-amino-2-oxopropyl phosphate + CO2 + NADH [RHEA:32275]
  Cofactors: Zn(2+), Mg(2+), Co(2+)
  Location: Cytoplasm
  Function: Catalyzes the NAD(P)-dependent oxidation of 4-(phosphooxy)-L-threonine (HTP) into 2-amino-3-oxo-4-(phosphooxy)butyric acid which spontaneously decarboxylates to form 3-amino-2-oxopropyl phosphate (AHAP).
  Evidence for the pathway: by sequence model
Step 5 of 5: Pyridoxine 5'-phosphate synthase, gene pdxJ (RPA2694), UniProt Q3V7S0, EC 2.6.99.2
  3-amino-2-oxopropyl phosphate + 1-deoxy-D-xylulose 5-phosphate = pyridoxine 5'-phosphate + phosphate + 2 H2O + H(+) [RHEA:15265]
  Location: Cytoplasm
  Function: Catalyzes the complicated ring closure reaction between the two acyclic compounds 1-deoxy-D-xylulose-5-phosphate (DXP) and 3-amino-2-oxopropyl phosphate (1-amino-acetone-3-phosphate or AAP) to form pyridoxine 5'-phosphate (PNP) and inorganic phosphate.
  Evidence for the pathway: by sequence model
